Growth factor receptor-bound protein 2 (gene GRB2, UniProt P62993, HMDBP11487, locus 17q24-q25); also called Adapter protein GRB2, Protein Ash, SH2/SH3 adapter GRB2

Organism: Homo sapiens
Location: Golgi apparatus
General function: Involved in protein binding
Specific function: Isoform GRB3-3 does not bind to phosphorylated epidermal growth factor receptor (EGFR) but inhibits EGF-induced transactivation of a RAS-responsive element. Isoform GRB3-3 acts as a dominant negative protein over GRB2 and by suppressing proliferative signals, may trigger active programmed cell death
Domains: SH2 (PF00017), SH3_1 (PF00018)

Pathways:
Bafetinib Inhibition of BCR-ABL (SMP31699); BCR-ABL Action in CML Pathogenesis (SMP31692); Bosutinib Inhibition of BCR-ABL (SMP31698); Dasatinib Inhibition of BCR-ABL (SMP31696); Fc Epsilon Receptor I Signaling in Mast Cells (SMP00358); Imatinib Inhibition of BCR-ABL (SMP31694); Insulin Signalling (SMP00391); Nilotinib Inhibition of BCR-ABL (SMP31697); Ponatinib Inhibition of BCR-ABL (SMP31700)

Associated metabolites:
Guanosine triphosphate; Guanosine diphosphate; Guanosine monophosphate; Epidermal growth factor

Gene Ontology:
Function: binding; protein binding

References:
PMID 15489334, PMID 19608861, PMID 18669648, PMID 17081983, PMID 9489702, PMID 11518702, PMID 10747847, PMID 11912194, PMID 18296648, PMID 11533253, PMID 11433379, PMID 11063574, PMID 9553137, PMID 10086340, PMID 12359715, PMID 7664271, PMID 9422736, PMID 8723348, PMID 9108392, PMID 16582911, PMID 12486104, PMID 10022120, PMID 10942756, PMID 9062191, PMID 10980613, PMID 10318918, PMID 1322798, PMID 1384039, PMID 8178156, PMID 10051406, PMID 8388384, PMID 8491186, PMID 9233773, PMID 9484780, PMID 12171928, PMID 12514734, PMID 18559951, PMID 19914172, PMID 8794768, PMID 7881903, PMID 7716522, PMID 9642078, PMID 10090780, PMID 10395476, PMID 11827484, PMID 19523899